One subsystem of iUTI89_1310, a genome-scale metabolic model of Escherichia coli UTI89: 2 reactions and 4 genes.

reaction | equation | compartment | EC | gene rule | PMID
Penicillin transport via outer membrane porin | Penicillin G [extracellular space] ⇌ Penicillin G [periplasm] | several | - | phoE [UTI89_C0282] or ompF [UTI89_C1001] or ompN [UTI89_C1618] or ompC [UTI89_C2497] | -
6 aminopenicillanic acid transport via outer membrane porin | 6 Aminopenicillanic acid [extracellular space] ⇌ 6 Aminopenicillanic acid [periplasm] | several | - | phoE [UTI89_C0282] or ompF [UTI89_C1001] or ompN [UTI89_C1618] or ompC [UTI89_C2497] | -

Subsystem: penicillin breakdown